Biotin Biosynthesis in Thermotoga maritima MSB8
Subsystem of iLJ478, a genome-scale metabolic model of Thermotoga maritima MSB8. It holds 2 reactions and 2 genes.

- Dethiobiotin + 2 Sulfur -> Biotin + Hydrogen sulfide in the cytosol. Biotin synthase (EC 2.8.1.6), encoded by TM1269. MetaNetX MNXR138148.
- ATP + Biotin + H+ -> Biotinyl 5 AMP + Diphosphate in the cytosol. Biotin acetyl CoA carboxylase ligase (EC 6.3.4.10, 6.2.1.11, 6.3.4.15, 6.3.4.11, 6.3.4.9), encoded by TM0224. MetaNetX MNXR138107.